Organism: Saccharomyces cerevisiae S288C
Source: YHTP2008, clusters from affinity purification and mass spectrometry

Subunits:
- ECM29
- GSG1
- HEX3
- NAS6
- POL4
- PRE1
- PRE5
- RAD50
- RPN1
- RPN10
- RPN11
- RPN13
- RPN2
- RPN3
- RPN5
- RPN6
- RPN7
- RPN8
- RPN9
- RPT1
- RPT2
- RPT3
- RPT4
- RPT5
- RPT6
- SPG5
- SWA2
- UBP6
- URA3
- YDR363WA

Related known complex: 19/22S regulator; DNA polymerase beta (IV); MRE11/RAD50/XRS2 complex; 20S proteasome; TRAPP complex

Complex: High-throughput cluster 8